Btk: innate immunity interactions
Curated in InnateDB. Organism: Mus musculus.

Btk interacts with Cd40 (physical association). anti bait coimmunoprecipitation, macrophage, PMID 21441935; anti tag coimmunoprecipitation, epithelial cell, embryonic kidney cell line, PMID 21441935
Btk interacts with Myd88 (physical association). anti bait coimmunoprecipitation, macrophage, PMID 21441935; anti tag coimmunoprecipitation, epithelial cell, embryonic kidney cell line, PMID 21441935
Btk interacts with Pik3r1 (physical association). anti bait coimmunoprecipitation, macrophage, ascites, PMID 18652890
Btk interacts with Plcg2 (physical association). coimmunoprecipitation, B cell, B-cell lymphoma cell, PMID 19150402
Btk interacts with Ticam1 (physical association). anti bait coimmunoprecipitation, macrophage, PMID 21441935; anti tag coimmunoprecipitation, epithelial cell, embryonic kidney cell line, PMID 21441935
Btk physically interacts with Cd19 (physical interaction). coimmunoprecipitation, B cell, B-lymphoma cell line, PMID 12023340
Btk physically interacts with Cmtm3 (physical interaction). coimmunoprecipitation, mature B cell, PMID 15087455
Btk physically interacts with Mllt1 (physical interaction). two hybrid, PMID 11007757
Btk physically interacts with Pik3r1 (physical interaction). gst pull down, macrophage, ascites, PMID 17020802; coimmunoprecipitation, macrophage, ascites, PMID 17020802
Dok3 interacts with Btk (physical association). coimmunoprecipitation, epithelial cell, embryonic kidney cell line, PMID 24929003
Irf2 interacts with Btk (physical association). anti bait coimmunoprecipitation, macrophage, ascites, PMID 18652890
Phosphorylation of Ikzf1 by Btk (phosphorylation reaction; Btk as enzyme, Ikzf1 as enzyme target). protein kinase assay, PMID 23977012
Phosphorylation of Btk by Btk (phosphorylation reaction; Btk as enzyme, Btk as enzyme target). protein kinase assay, PMID 23977012
Phosphorylation of Btk by Btk (phosphorylation; Btk as enzyme, Btk as enzyme target). protein kinase assay, pro-B cell, bone marrow, PMID 11007757
Phosphorylation of Stat3 by Btk (phosphorylation; Btk as enzyme, Stat3 as enzyme target). protein kinase assay, PMID 17367410
Pin1 physically interacts with Btk (physical interaction). coimmunoprecipitation, B cell, B-lymphoma cell line, PMID 16644721
Tirap physically interacts with Btk (physical interaction). anti tag coimmunoprecipitation, kidney cell line, PMID 12724322
Tlr2 physically interacts with Btk (physical interaction). coimmunoprecipitation, macrophage, ascites, PMID 17020802
Was interacts with Btk (physical association). two hybrid, PMID 15102471; anti tag coimmunoprecipitation, macrophage, bone marrow cell, PMID 22253930; pull down, macrophage, bone marrow cell, PMID 22253930